CDC6 (SGD:S000003730)
Organism: Saccharomyces cerevisiae S288C
Type: Gene Ontology causal activity model

Annotated activities:
- CDC6 has ATP binding [mutant phenotype: PMID 10075735]
- CDC6 has ATP hydrolysis activity [direct assay: PMID 8083240]
- CDC6 has DNA replication origin binding [direct assay: PMID 16824194]
- CDC6 has GTP binding [direct assay: PMID 8083240]
- CDC6 has GTPase activity [direct assay: PMID 8083240]
- CDC6 has chromatin binding [mutant phenotype: PMID 10075735]
- CDC6 acts in G1/S transition of mitotic cell cycle [mutant phenotype: PMID 10075735]
- CDC6 acts in pre-replicative complex assembly involved in nuclear cell cycle DNA replication [mutant phenotype: PMID 10075735]
- CDC6 acts in regulation of DNA-templated DNA replication initiation [mutant phenotype: PMID 9990508]
- CDC6 has protein binding; input CDC4 [physical interaction: PMID 9312054]
- CDC6 has protein binding; input ORC1 [physical interaction: PMID 10075735]
Other statements:
- CDC6 (located in cytoplasm) [high throughput direct assay: PMID 22842922]
- CDC6 (located in nucleus) [high throughput direct assay: PMID 22842922]
- CDC6 (part of DNA replication preinitiation complex) [direct assay: PMID 9554851]
- CDC6 (part of nuclear pre-replicative complex) [direct assay: PMID 16824194]